Curated chemical-gene interactions, Comparative Toxicogenomics Database
Organism: Rattus norvegicus

The compound results in decreased activity of protein:
- Cyp1a2 (PMID 29074051)

Compound: caryophyllene oxide (MeSH C515179)
